One subsystem of iCstr1115FB23 (BioModels MODEL2304270002), a genome-scale metabolic model of Corynebacterium striatum: 1 reaction and 2 genes.

1. Hexokinase (D-glucose:ATP), EC 2.7.1.1, 2.7.1.2
   ATP + D-Glucose → ADP + D-Glucose 6-phosphate + H+  (default)
   Genes: I6I72_RS11560 or ppgK

Genes: I6I72_RS11560, ppgK

Subsystem: Neomycin, kanamycin and gentamicin biosynthesis